Pathway figure: Collagen-mediated pathways in type 2 diabetes mellitus–related sarcopenia
Paper: Hidden pathway: the role of extracellular matrix in type 2 diabetes mellitus–related sarcopenia. Yiping Sun, et al. Front Endocrinol (Lausanne). 2025;16(NA). PMC12040695, F2
Possible Homo sapiens genes, matched automatically to the figure's text: COL6A1, COL6A2, COL6A3, COL6A5, COL6A6, COL7A1, COL8A1, COL8A2, COL9A1, COL9A2, COL9A3, COL10A1, COL11A1, COL11A2, COL12A1, COL13A1, COL14A1, COL15A1, COL16A1, COL17A1, COL18A1, COL19A1, COL20A1, COL21A1, COL22A1, COL23A1, COL24A1, COL25A1, COL26A1, COL27A1, COL28A1, COL1A1, COL1A2, COL4A1, COL4A2, COL4A3, COL4A4, COL4A5, COL4A6, COL5A1, COL5A2, COL5A3, SLC2A4, IRS1, AKT1, AKT2, AKT3, FOXO1, FOXO3, FOXO4, FOXO6, PIK3CA, PIK3CB, PIK3CD, PIK3CG, PIK3R3, PIK3R4, PIK3R5, PIK3R6, PIK3R1, PIK3R2, MYOD1, MTOR, TRIM54, FBXO32, NFKB1, TGFB1, TGFB2, TGFB3, SMAD1, SMAD4, SMAD5, SMAD6, SMAD7, SMAD9, SMAD2, SMAD3

Caption: Collagen-mediated pathways in type 2 diabetes mellitus–related sarcopenia. In a healthy state, normal collagen levels allow for efficient delivery of insulin and glucose to the muscle, maintaining a healthy muscle state. Binding of insulin to its receptor and activation of insulin receptor substrate 1 (IRS1) phosphorylation subsequently recruit and activate phosphatidylinositol 3‐kinase (PI3K)/protein kinase B (Akt), which facilitates the translocation of GLUT4 to the cell membrane and increases the efficiency of glucose uptake by muscle. Akt then activates or inhibits multiple downstream targets. For instance, Akt activates the mammalian target of rapamycin (mTOR) to promote protein synthesis and inhibits forkhead box protein O (FOXO), which inhibits its downstream E3 ubiquitin ligases muscle atrophy F-box (MAFbx) and muscle RING finger 1 (MuRF-1), thereby inhibiting protein degradation. In addition, Akt promotes myogenic differentiation of satellite cells by activating myogenic differentiation regulators such as myogenic differentiation 1 (MyoD). In T2DM, collagen deposition increases the distance of the diffusion path for glucose and insulin, reduces the binding efficiency of insulin to receptors, inhibits the IRS1/PI3K/Akt pathway, and impedes the transport of GLUT4 to the cell membrane, which reduces muscle uptake and utilization of glucose. Akt subsequently activates or inhibits multiple downstream targets. mTOR is inhibited, inhibiting protein synthesis, and FOXO is activated, promoting MAFbx and MuRF-1 expression, which accelerates protein degradation. In addition, myogenic differentiation regulatory factors such as MyoD are inhibited, thereby inhibiting myogenic differentiation of satellite cells. Collagen deposition can also cause impaired mitochondrial function and increased ROS levels, which not only inhibit the insulin signaling pathway but also activate members of the FOXO family and their downstream E3 ubiquitin ligases, thereby accelerating protein degradation. Muscle loss can also cause continued collagen production through inflammatory and fibrotic pathways
